EC 2.1.1.42: flavone 3'-O-methyltransferase

Reaction catalysed:
- a 3'-hydroxyflavone + S-adenosyl-L-methionine = a 3'-methoxyflavone + S-adenosyl-L-homocysteine + H(+)
Other names: o-dihydric phenol methyltransferase; quercetin 3'-O-methyltransferase
Comments:
- The enzyme prefers flavones with vicinal 3',4'-dihydroxyl groups.
Class: Transferases (EC 2.-.-.-) > Transferring one-carbon groups (EC 2.1.-.-) > Methyltransferases (EC 2.1.1.-)
Rhea reactions: a 3'-hydroxyflavone + S-adenosyl-L-methionine = a 3'-methoxyflavone + S-adenosyl-L-homocysteine + H(+) (RHEA:55332)
Pathways recorded on its proteins:
- Flavonoid metabolism (3)
- Flavonoid metabolism; quercetin degradation (2)
- Aromatic compound metabolism; melatonin biosynthesis; melatonin from serotonin (1)

Swiss-Prot proteins (5 in 4 organisms):
- Arabidopsis thaliana (Mouse-ear cress): OMT1 (Q9FK25)
- Chrysosplenium americanum (American golden saxifrage): OMT1 (P59049), OMT2 (Q42653)
- Mentha piperita (Peppermint) (Mentha aquatica x Mentha spicata): OMT3 (Q6VMV9)
- Oryza sativa subsp. japonica (Rice): COMT (Q6ZD89)
